Ligand: tacedinaline
Type: synthetic organic

Targets:
histone deacetylase 1 [HDAC1] (inhibitor, inhibition; pIC50 6.2; human; PMID 18182289)
histone deacetylase 1 [HDAC1] (inhibitor, inhibition; pKi 7.3; human; PMID 20139990)
histone deacetylase 2 [HDAC2] (inhibitor, inhibition; pKi 6.8; human; PMID 20139990)
histone deacetylase 3 [HDAC3] (inhibitor, inhibition; pKi 6.3; human; PMID 20139990)